Pathway: XMP biosynthesis via salvage pathway
Organism: Staphylococcus aureus (strain NCTC 8325 / PS 47)

Class: Purine metabolism

Sub-pathway: XMP from xanthine
Step 1 of 1: Xanthine phosphoribosyltransferase, gene xpt (SAOUHSC_00372), UniProt Q2G0Y9, EC 2.4.2.22
  XMP + diphosphate = xanthine + 5-phospho-alpha-D-ribose 1-diphosphate [RHEA:10800]
  Location: Cytoplasm
  Evidence for the pathway: by sequence model
